# 1-[2-Bromo-1-(4-chlorophenyl)ethenyl]-2-chlorobenzene
KEGG compound C14967

## Properties
  Formula: C14H9BrCl2
  Exact mass: 325.9265
  Mol weight: 328.03

## Cross-references
  PubChem: 17395965
  ChEBI: 79491
  NIKKAJI: J2.791.380F
